microRNA: hsa-miR-181c-5p
Species: Homo sapiens
Database: miRTarBase
Content: experimentally tested microRNA to target interactions; genes are those of the organism named

Repressed targets with strong evidence (31):
- BCL2 (BCL2 apoptosis regulator): Luciferase reporter assay, qRT-PCR, Western blot, Reporter assay;Western blot;Other (site UCUGUAUUAACUUUGGAAUGUAC, ACAUGUUAGAAGCAAUGAAUGUA); GFP reporter assay, qRT-PCR, Western blot (site GAAUGU); PMID 20162574, 25898913
- BMPR2 (bone morphogenetic protein receptor type 2): Luciferase reporter assay; PMID 23352489
- BTBD3 (BTB domain containing 3): In situ hybridization, Luciferase reporter assay; PMID 21720722
- CDX2 (caudal type homeobox 2): Luciferase reporter assay; PMID 19585654
- DPYSL2 (dihydropyrimidinase like 2): qRT-PCR, Western blot; PMID 23667495
- GATA6 (GATA binding protein 6): Luciferase reporter assay; PMID 19585654
- IL2 (interleukin 2): Reporter assay;qRT-PCR;Other; PMID 21112091
- IL7 (interleukin 7): ELISA, Luciferase reporter assay, qRT-PCR; PMID 25962782
- KRAS (KRas proto-oncogene, GTPase): Luciferase reporter assay, qRT-PCR, Western blot (site UCUUACCAAUUGUGAAUGUU); qRT-PCR, Western blot; Luciferase reporter assay, qRT-PCR, Western blot, Other, microarray; PMID 20080834, 23667495, 31441360
- LATS2 (large tumor suppressor kinase 2): Immunoprecipitaion, Luciferase reporter assay, Western blot; PMID 26561204
- MAPT (microtubule associated protein tau): In situ hybridization, Luciferase reporter assay, qRT-PCR, Western blotting (site TTAGCTTTCTGTCTGTGAATGT); PMID 32891070
- MCL1 (MCL1 apoptosis regulator, BCL2 family member): Luciferase reporter assay, qRT-PCR, ELISA (site gaauaagaugacuaaGAAUGUa); PMID 34270823
- MECP2 (methyl-CpG binding protein 2): qRT-PCR, Western blot; PMID 23667495
- MST1 (macrophage stimulating 1): Immunoprecipitaion, Luciferase reporter assay, Western blot; PMID 26561204
- NDRG2 (NDRG family member 2): Luciferase reporter assay, qRT-PCR, Western blot; PMID 27533020
- NLK (nemo like kinase): Luciferase reporter assay; PMID 19585654
- NOTCH4 (notch receptor 4): Luciferase reporter assay, qRT-PCR, Western blot (site UUUCUCUCCUAAAAUGAAUGUA); PMID 20080834
- PRAP1 (proline rich acidic protein 1): qRT-PCR, ELISA, Luciferase reporter assay, Western blot (site GGCUCUGAUAUUCCAUGAAUGUA); PMID 25554417
- PRKCD (protein kinase C delta): Luciferase reporter assay (site CUGUGUUUCAUUACUUGAAUGUA, CUGUGUUUCAUUACGUAAGUGUA); PMID 26629004
- PTEN (phosphatase and tensin homolog): Immunofluorescence, Luciferase reporter assay, Western blot; PMID 25695913
- RAP1B (RAP1B, member of RAS oncogene family): Immunofluorescence, Luciferase reporter assay, qRT-PCR, Western blot (site CGAGUACUGUGGAUGUGAAUGUG, 5'UAAUUACUUGCCACUUGAAUGUG3'(WT)(Site2)); PMID 24573637
- SAV1 (salvador family WW domain containing protein 1): Immunoprecipitaion, Luciferase reporter assay, Western blot; PMID 26561204
- SERPINE1 (serpin family E member 1): Luciferase reporter assay, Western blotting, qRT-PCR; PMID 33680908
- SGMS1 (sphingomyelin synthase 1): Immunoprecipitaion, Luciferase reporter assay, Western blot; PMID 26561204
- SIRT1 (sirtuin 1): In situ hybridization, Luciferase reporter assay; PMID 21720722
- ST8SIA4 (ST8 alpha-N-acetyl-neuraminide alpha-2,8-sialyltransferase 4): Immunohistochemistry, Luciferase reporter assay, qRT-PCR, Western blot; PMID 27527856
- TGFBR1 (transforming growth factor beta receptor 1): Immunohistochemistry, Luciferase reporter assay, qRT-PCR, Western blot; PMID 26682928
- TGFBR2 (transforming growth factor beta receptor 2): Immunohistochemistry, Luciferase reporter assay, qRT-PCR, Western blot; PMID 26682928
- TGFBRAP1 (transforming growth factor beta receptor associated protein 1): Immunohistochemistry, Luciferase reporter assay, qRT-PCR, Western blot; PMID 26682928
- TRIM2 (tripartite motif containing 2): In situ hybridization, Luciferase reporter assay; Immunofluorescence, Immunoprecipitaion, Luciferase reporter assay, qRT-PCR, Western blot (site UCCAAGUUAUUUCUGAAUGUA, UCCAAGGUUAUUUCACUUACAA); PMID 21720722, 27933582
- TTBK1 (tau tubulin kinase 1): In situ hybridization, Luciferase reporter assay, qRT-PCR, Western blotting; In situ hybridization, Luciferase reporter assay, qRT-PCR, Western blotting (site CCACCAACCGAACCGTGAATGTA); PMID 32891070

Tested and not found to be a functional target (1):
- NOTCH2 (notch receptor 2): Luciferase reporter assay, qRT-PCR, Western blot; PMID 20080834

Weak evidence from CLASH, PMID 23622248 (5):
UBR7, KIT, TUB, TIAL1, ISCA1

Weak evidence from HITS-CLIP, PMID 19536157 (12):
CENPO, EN2, FAM13A, KLHL24, LAPTM4B, PDK3, PNKD, RLIM, RNF187, VCAM1, ZNF449, ZNF597

Weak evidence from HITS-CLIP, PMID 21572407 (1):
RSBN1L

Weak evidence from HITS-CLIP, PMID 22473208 (128):
- ACYP1 (acylphosphatase 1)
- AFF4 (ALF transcription elongation factor 4)
- ALDH9A1 (aldehyde dehydrogenase 9 family member A1)
- APOL6 (apolipoprotein L6)
- ARRB2 (arrestin beta 2)
- ARRDC3 (arrestin domain containing 3)
- ASB1 (ankyrin repeat and SOCS box containing 1)
- ATG2B (autophagy related 2B)
- ATM (ATM serine/threonine kinase)
- ATP2B1 (ATPase plasma membrane Ca2+ transporting 1)
- BAZ2A (bromodomain adjacent to zinc finger domain 2A)
- BLOC1S2 (biogenesis of lysosomal organelles complex 1 subunit 2)
- C2orf69 (chromosome 2 open reading frame 69)
- CARM1 (coactivator associated arginine methyltransferase 1)
- CCDC88C (coiled-coil and HOOK domain protein 88C)
- CCL22 (C-C motif chemokine ligand 22)
- CCNK (cyclin K)
- CCNQ (cyclin Q)
- CDC50A (cell division cycle 50 P4-ATPase accessory subunit A)
- CHCHD7 (coiled-coil-helix-coiled-coil-helix domain containing 7)
- CHD9 (chromodomain helicase DNA binding protein 9)
- CLCC1 (chloride channel CLIC like 1)
- CPEB4 (cytoplasmic polyadenylation element binding protein 4)
- CPOX (coproporphyrinogen oxidase)
- CUL5 (cullin 5)
- DAZAP2 (DAZ associated protein 2)
- DDX52 (DExD-box helicase 52)
- DRAM1 (DNA damage regulated autophagy modulator 1)
- DUSP5 (dual specificity phosphatase 5)
- DYNC1LI2 (dynein cytoplasmic 1 light intermediate chain 2)
- EED (embryonic ectoderm development)
- EFCAB14 (EF-hand calcium binding domain 14)
- EMSY (EMSY transcriptional repressor, BRCA2 interacting)
- EPS15 (epidermal growth factor receptor pathway substrate 15)
- FBXO11 (F-box protein 11)
- FHIP1B (FHF complex subunit HOOK interacting protein 1B)
- FNDC3B (fibronectin type III domain containing 3B)
- FSD1L (fibronectin type III and SPRY domain containing 1 like)
- G3BP2 (G3BP stress granule assembly factor 2)
- GIGYF1 (GRB10 interacting GYF protein 1)
- GK5 (glycerol kinase 5)
- GNS (glucosamine (N-acetyl)-6-sulfatase)
- GOLGA1 (golgin A1)
- GOLGA8B (golgin A8 family member B)
- GOT1 (glutamic-oxaloacetic transaminase 1)
- GRK2 (G protein-coupled receptor kinase 2)
- GSKIP (GSK3B interacting protein)
- H3C4 (H3 clustered histone 4)
- HECW2 (HECT, C2 and WW domain containing E3 ubiquitin protein ligase 2)
- HIGD2A (HIG1 hypoxia inducible domain family member 2A)
- IL1A (interleukin 1 alpha)
- INCENP (inner centromere protein)
- INO80D (INO80 complex subunit D)
- IPO5 (importin 5)
- KDM5A (lysine demethylase 5A)
- KIF2C (kinesin family member 2C)
- KIF3B (kinesin family member 3B)
- KLHL15 (kelch like family member 15)
- KMT2E (lysine methyltransferase 2E (inactive))
- KPNA1 (karyopherin subunit alpha 1)
- LBR (lamin B receptor)
- LMAN1 (lectin, mannose binding 1)
- LONRF1 (LON peptidase N-terminal domain and ring finger 1)
- LPCAT1 (lysophosphatidylcholine acyltransferase 1)
- LRRC8D (leucine rich repeat containing 8 VRAC subunit D)
- MAP3K3 (mitogen-activated protein kinase kinase kinase 3)
- MIDEAS (mitotic deacetylase associated SANT domain protein)
- MTUS1 (microtubule associated scaffold protein 1)
- MTX3 (metaxin 3)
- NAA50 (N-alpha-acetyltransferase 50, NatE catalytic subunit)
- NCAPG (non-SMC condensin I complex subunit G)
- NCOA3 (nuclear receptor coactivator 3)
- NHLRC3 (NHL repeat containing 3)
- NIN (ninein)
- NMT2 (N-myristoyltransferase 2)
- NR6A1 (nuclear receptor subfamily 6 group A member 1)
- OSBPL3 (oxysterol binding protein like 3)
- PALS1 (protein associated with LIN7 1, MAGUK p55 family member)
- PBRM1 (polybromo 1)
- PEBP1 (phosphatidylethanolamine binding protein 1)
- PER2 (period circadian regulator 2)
- PGAP1 (post-GPI attachment to proteins inositol deacylase 1)
- PHC3 (polyhomeotic homolog 3)
- PMAIP1 (phorbol-12-myristate-13-acetate-induced protein 1)
- PNRC2 (proline rich nuclear receptor coactivator 2)
- PRRC2C (proline rich coiled-coil 2C)
- PSME3IP1 (proteasome activator subunit 3 interacting protein 1)
- PURB (purine rich element binding protein B)
- RAB2B (RAB2B, member RAS oncogene family)
- RAN (RAN, member RAS oncogene family)
- RCOR1 (REST corepressor 1)
- RESF1 (retroelement silencing factor 1)
- RGS16 (regulator of G protein signaling 16)
- RHOG (ras homolog family member G)
- RLF (RLF zinc finger)
- RP2 (RP2 activator of ARL3 GTPase)
- SHOC2 (SHOC2 leucine rich repeat scaffold protein)
- SIPA1L1 (signal induced proliferation associated 1 like 1)
- SLC10A7 (solute carrier family 10 member 7)
- SLC19A2 (solute carrier family 19 member 2)
- SLC25A37 (solute carrier family 25 member 37)
- SLC38A2 (solute carrier family 38 member 2)
- SLC7A1 (solute carrier family 7 member 1)
- SMCR8 (SMCR8-C9orf72 complex subunit)
- SORT1 (sortilin 1)
- SRGN (serglycin)
- SSX2IP (SSX family member 2 interacting protein)
- STAG1 (STAG1 cohesin complex component)
- STX2 (syntaxin 2)
- TBC1D13 (TBC1 domain family member 13)
- TBC1D7 (TBC1 domain family member 7)
- TBL1XR1 (TBL1X/Y related 1)
- TENT4B (terminal nucleotidyltransferase 4B)
- TFRC (transferrin receptor)
- TMF1 (TATA element modulatory factor 1)
- TNRC6B (trinucleotide repeat containing adaptor 6B)
- TSG101 (tumor susceptibility 101)
- TTPAL (alpha tocopherol transfer protein like)
- TUBB (tubulin beta class I)
- ULK1 (unc-51 like autophagy activating kinase 1)
- WASHC5 (WASH complex subunit 5)
- ZBTB33 (zinc finger and BTB domain containing 33)
- ZBTB4 (zinc finger and BTB domain containing 4)
- ZFP36L1 (ZFP36 like 1 zinc finger CCCH-type)
- ZFP36L2 (ZFP36 like 2 zinc finger CCCH-type)
- ZNF121 (zinc finger protein 121)
- ZNF136 (zinc finger protein 136)
- ZNF664 (zinc finger protein 664)

Weak evidence from HITS-CLIP, PMID 23313552 (7):
- ADAM17 (ADAM metallopeptidase domain 17)
- LDLR (low density lipoprotein receptor)
- PDIA6 (protein disulfide isomerase family A member 6)
- RNMT (RNA guanine-7 methyltransferase)
- TEF (TEF transcription factor, PAR bZIP family member)
- TOPBP1 (DNA topoisomerase II binding protein 1)
- ZNF253 (zinc finger protein 253)

Weak evidence from HITS-CLIP, PMID 23824327 (19):
- AP3M2 (adaptor related protein complex 3 subunit mu 2)
- AP5M1 (adaptor related protein complex 5 subunit mu 1)
- ATXN7 (ataxin 7)
- ELK4 (ETS transcription factor ELK4)
- ETS1 (ETS proto-oncogene 1, transcription factor)
- HFM1 (helicase for meiosis 1)
- MEAK7 (MTOR associated protein MEAK7)
- PTBP3 (polypyrimidine tract binding protein 3)
- PTGR3 (prostaglandin reductase 3)
- RBM25 (RNA binding motif protein 25)
- RPS6KA3 (ribosomal protein S6 kinase A3)
- SCN8A (sodium voltage-gated channel alpha subunit 8)
- SLC35G3 (solute carrier family 35 member G3)
- SPTLC3 (serine palmitoyltransferase long chain base subunit 3)
- UNC5B (unc-5 netrin receptor B)
- WDR72 (WD repeat domain 72)
- ZC3HAV1L (ZC3HAV1 like)
- ZNF556 (zinc finger protein 556)
- ZNF829 (zinc finger protein 829)

Weak evidence from HITS-CLIP, PMID 27418678 (2):
HNRNPH1, WDFY3

Weak evidence from Microarray, qRT-PCR, , PMID 24397367 (1):
- KLF6 (KLF transcription factor 6)

Weak evidence from PAR-CLIP, PMID 20371350 (12):
- ZNF268 (zinc finger protein 268)
- TUBB2A (tubulin beta 2A class IIa)
- ZNF616 (zinc finger protein 616)
- OTUD1 (OTU deubiquitinase 1)
- ID4 (inhibitor of DNA binding 4)
- FAM3C (FAM3 metabolism regulating signaling molecule C)
- ZNF23 (zinc finger protein 23)
- ZNF415 (zinc finger protein 415)
- GTPBP3 (GTP binding protein 3, mitochondrial)
- IRAK1BP1 (interleukin 1 receptor associated kinase 1 binding protein 1)
- ZNF846 (zinc finger protein 846)
- SUV39H2 (SUV39H2 histone lysine methyltransferase)

Weak evidence from PAR-CLIP, PMID 21572407 (25):
- ARF6 (ARF GTPase 6)
- ARSJ (arylsulfatase family member J)
- CCNG1 (cyclin G1)
- CHMP2B (charged multivesicular body protein 2B)
- CSNK1A1 (casein kinase 1 alpha 1)
- DDIT4 (DNA damage inducible transcript 4)
- FKBP1A (FKBP prolyl isomerase 1A)
- FOXL1 (forkhead box L1)
- HMGA2 (high mobility group AT-hook 2)
- KRABD4 (KRAB domain containing 4)
- LCLAT1 (lysocardiolipin acyltransferase 1)
- MRPL34 (mitochondrial ribosomal protein L34)
- NCOA7 (nuclear receptor coactivator 7)
- PLPP3 (phospholipid phosphatase 3)
- PTPDC1 (protein tyrosine phosphatase domain containing 1)
- RNF6 (ring finger protein 6)
- SCAMP2 (secretory carrier membrane protein 2)
- SLC35G2 (solute carrier family 35 member G2)
- SPIRE1 (spire type actin nucleation factor 1)
- TMCC1 (transmembrane and coiled-coil domain family 1)
- ZNF107 (zinc finger protein 107)
- ZNF266 (zinc finger protein 266)
- ZNF439 (zinc finger protein 439)
- ZNF780B (zinc finger protein 780B)
- ZNF844 (zinc finger protein 844)

Weak evidence from PAR-CLIP, PMID 22012620 (7):
- ATP8B1 (ATPase phospholipid transporting 8B1)
- GJB7 (gap junction protein beta 7)
- HEPHL1 (hephaestin like 1)
- PHOX2B (paired like homeobox 2B)
- XPNPEP3 (X-prolyl aminopeptidase 3)
- ZDHHC15 (zDHHC palmitoyltransferase 15)
- ZNF699 (zinc finger protein 699)

Weak evidence from PAR-CLIP, PMID 22100165 (3):
- DCAF4 (DDB1 and CUL4 associated factor 4)
- DRC9 (dynein regulatory complex subunit 9)
- RSF1 (remodeling and spacing factor 1)

Weak evidence from PAR-CLIP, PMID 22291592 (1):
FKBP1C

Weak evidence from PAR-CLIP, PMID 23446348 (11):
ZNF791, NPM3, MAN1A2, HSP90B1, ZFP69B, SCD, ZFAND6, ZNF440, EPS8, SEPTIN2, FKBP14

Weak evidence from PAR-CLIP, PMID 23592263 (10):
CAPRIN2, CBX4, CIAO2A, DDX3X, MIGA2, MRPS14, NSD2, PPP2R5E, SLC25A25, TNPO1

Weak evidence from PAR-CLIP, PMID 24398324 (9):
DGS2, HSPA1B, TMEM94, ZNF487, ZNF667, ZNF669, ZNF781, ZNF788P, ZNF83

Weak evidence from PAR-CLIP, PMID 26701625 (4):
ADCY9, DCBLD2, H1-0, RPL13A

Weak evidence from PAR-CLIP, PMID 27292025 (6):
- PRAMEF15 (PRAME family member 15)
- PRAMEF9 (PRAME family member 9)
- PRAMEF4 (PRAME family member 4)
- CADPS2 (calcium dependent secretion activator 2)
- PRAMEF26 (PRAME family member 26)
- PRAMEF11 (PRAME family member 11)
